Relations of Homo sapiens PLCXD3 in Comparative Toxicogenomics Database, through Pathway Commons
Gene-to-gene relations here were derived automatically, often by joining two papers through a shared chemical. They need not mean that one gene acts on the other.

PLCXD3 has its expression controlled by NOG [PMID 27188386].
PLCXD3 has its state changed by AQP7 [PMID 11972053, 32406909]; AQP9 [PMID 11972053, 19341753, 32406909]; AS3MT [PMID 28537708, 32406909]; CTSL [PMID 23968587, 32406909]; GSTO1 [PMID 16930657, 32406909]; PNP [PMID 12928150, 19248796, 32406909]; SLCO1B1 [PMID 16479312, 32406909].
PLCXD3 is affected by 2,3,7,8-tetrachlorodibenzodioxine [PMID 20106945, 32109520]; BKM120 [PMID 36139627]; Copper [PMID 20971185, 30911355]; N(alpha)-methyl-L-tryptophan [PMID 31054353]; aflatoxin B1 [PMID 27153756]; all-trans-retinoic acid [PMID 21934132, 23724009]; arsenite(3-) [PMID 23974009, 32406909]; benzo[a]pyrene [PMID 27901495]; butanal [PMID 26079696]; carbamazepine [PMID 25979313]; chelator [PMID 30911355]; cyclosporin A [PMID 20106945]; dorsomorphin [PMID 27188386]; fenofibrate [PMID 25572481]; medroxyprogesterone acetate [PMID 20843944]; nickel atom [PMID 24768652, 25583101]; paracetamol [PMID 29067470]; phenylmercury acetate [PMID 26272509, 27188386]; poly(amido amine) [PMID 23806026]; silicon dioxide [PMID 23806026, 25895662]; sodium arsenite [PMID 34032870]; sotorasib [PMID 36139627]; sunitinib [PMID 31533062]; trametinib [PMID 36139627]; trichostatin A [PMID 24935251, 26272509, 27188386].
PLCXD3 is affected by triclosan [PMID 30510588]; valproic acid [PMID 25979313]; vorinostat [PMID 27188386].
PLCXD3 is in a complex with G3BP1.